Reaction: H2O + Z-Arg-Leu-Arg-Gly-Gly-AMC <-> Z-Arg-Leu-Arg-Gly-Gly + 7-Amino-4-methylcoumarin (SABIO-RK)

Feline infectious peritonitis virus: enzyme, rep (Q98VG9).
  - Z-Arg-Leu-Arg-Gly-Gly-AMC + H2O => Z-Arg-Leu-Arg-Gly-Gly + 7-Amino-4-methylcoumarin; inhibited by Asunaprevir
Middle East respiratory syndrome-related coronavirus: enzyme, orf1ab (K4LC41), 1a (K9N638), rep (K9N7C7). Source: Identification and design of novel small molecule inhibitors against MERS-CoV papain-like protease via high-throughput screening and molecular modeling. Version 2 (PMID 30940566).
  - Z-Arg-Leu-Arg-Gly-Gly-AMC + H2O => Z-Arg-Leu-Arg-Gly-Gly + 7-Amino-4-methylcoumarin; inhibited by 4-Chloro-7-nitrobenzofurazan
Middle East respiratory syndrome-related coronavirus: enzyme, orf1ab (K4LC41), rep (K9N7C7), 1a (K9N638). Source: Inhibitor recognition specificity of MERS-CoV papain-like protease may differ from that of SARS-CoV. Version 3 (PMID 25746232).
  - H2O + Z-Arg-Leu-Arg-Gly-Gly-AMC => Z-Arg-Leu-Arg-Gly-Gly + 7-Amino-4-methylcoumarin; inhibited by 8-Trifluoromethyladenine
Middle East respiratory syndrome-related coronavirus: enzyme, orf1ab (K4LC41), rep (K9N7C7), 1a (K9N638). Source: Identification and design of novel small molecule inhibitors against MERS-CoV papain-like protease via high-throughput screening and molecular modeling. Version 2 (PMID 30940566).
  - H2O + Z-Arg-Leu-Arg-Gly-Gly-AMC => Z-Arg-Leu-Arg-Gly-Gly + 7-Amino-4-methylcoumarin; inhibited by Pranlukast; rate law Competitive inhibition; recombinant; pH 7.5, 22 °C; concentration(unknown compound) 2e-07 M, concentration(Z-Arg-Leu-Arg-Gly-Gly-AMC) 0.0001 to 0.0003 M, concentration(Pranlukast) 0 to 0.0002 M, Ki(Pranlukast) 0.000127 M
  - H2O + Z-Arg-Leu-Arg-Gly-Gly-AMC => 7-Amino-4-methylcoumarin + Z-Arg-Leu-Arg-Gly-Gly; inhibited by 5-Nitro-2-pyridinamine
Middle East respiratory syndrome-related coronavirus: enzyme, 1a (K9N638), orf1ab (K4LC41), rep (K9N7C7). Source: Inhibitor recognition specificity of MERS-CoV papain-like protease may differ from that of SARS-CoV. Version 3 (PMID 25746232).
  - H2O + Z-Arg-Leu-Arg-Gly-Gly-AMC => 7-Amino-4-methylcoumarin + Z-Arg-Leu-Arg-Gly-Gly; inhibited by 8-Trifluoromethyladenine; rate law Competitive inhibition; recombinant; pH 7.5; concentration(Z-Arg-Leu-Arg-Gly-Gly-AMC) 0 to 0.0003 M, Ki(8-Trifluoromethyladenine) 7.6e-06 M, concentration(8-Trifluoromethyladenine) 0 to 0.0003 M, concentration(unknown compound) 4e-07 M
Middle East respiratory syndrome-related coronavirus: enzyme, 1a (K9N638), orf1ab (K4LC41), rep (K9N7C7). Source: Identification and design of novel small molecule inhibitors against MERS-CoV papain-like protease via high-throughput screening and molecular modeling. Version 2 (PMID 30940566).
  - Z-Arg-Leu-Arg-Gly-Gly-AMC + H2O => 7-Amino-4-methylcoumarin + Z-Arg-Leu-Arg-Gly-Gly; inhibited by 1-(4-Aminophenyl)sulfonyl-4,6-dimethylpyrimidin-2-one
  - Z-Arg-Leu-Arg-Gly-Gly-AMC + H2O => 7-Amino-4-methylcoumarin + Z-Arg-Leu-Arg-Gly-Gly; inhibited by 1-(4-Aminophenyl)sulfonyl-4,6-dimethylpyrimidin-2-one; rate law Competitive inhibition; recombinant; pH 7.5, 22 °C; Ki(1-(4-Aminophenyl)sulfonyl-4,6-dimethylpyrimidin-2-one) 3.66e-05 M, concentration(Z-Arg-Leu-Arg-Gly-Gly-AMC) 0.0001 to 0.0003 M, concentration(unknown compound) 2e-07 M, concentration(1-(4-Aminophenyl)sulfonyl-4,6-dimethylpyrimidin-2-one) 0 to 0.0002 M
  - H2O + Z-Arg-Leu-Arg-Gly-Gly-AMC => Z-Arg-Leu-Arg-Gly-Gly + 7-Amino-4-methylcoumarin; inhibited by 4-Nitrocatechol, 1-(4-Aminophenyl)sulfonyl-4,6-dimethylpyrimidin-2-one
Middle East respiratory syndrome-related coronavirus: enzyme, 1a (K9N638), rep (K9N7C7). Source: X-ray Structure and Enzymatic Activity Profile of a Core Papain-like Protease of MERS Coronavirus with utility for structure-based drug design (PMID 28079137).
  - Z-Arg-Leu-Arg-Gly-Gly-AMC + H2O => Z-Arg-Leu-Arg-Gly-Gly + 7-Amino-4-methylcoumarin; inhibited by 8-Trifluoromethyladenine; rate law Inhibition; recombinant; pH 7.5, 25 °C; concentration(Z-Arg-Leu-Arg-Gly-Gly-AMC) 7.5e-05 M, Hill coefficient(8-Trifluoromethyladenine) 2.5 ± 0.2, concentration(8-Trifluoromethyladenine) 0 to 0.0002 M, concentration(unknown compound) 4e-07 M, IC50(8-Trifluoromethyladenine) 1.18e-05 ± 4e-07 M
  - Z-Arg-Leu-Arg-Gly-Gly-AMC + H2O => Z-Arg-Leu-Arg-Gly-Gly + 7-Amino-4-methylcoumarin; inhibited by 8-Trifluoromethyladenine
Middle East respiratory syndrome-related coronavirus: enzyme, 1a (K9N638), rep (K9N7C7), orf1ab (K4LC41). Source: Inhibitor recognition specificity of MERS-CoV papain-like protease may differ from that of SARS-CoV. Version 3 (PMID 25746232).
  - H2O + Z-Arg-Leu-Arg-Gly-Gly-AMC => Z-Arg-Leu-Arg-Gly-Gly + 7-Amino-4-methylcoumarin; recombinant; pH 7.5; kcat/Km(Z-Arg-Leu-Arg-Gly-Gly-AMC) 1.8e+04 M^-1 s^-1, concentration(Z-Arg-Leu-Arg-Gly-Gly-AMC) 4e-07 M, kcat 2.5 s^-1, concentration(unknown compound) 7.5e-05 M, Km(Z-Arg-Leu-Arg-Gly-Gly-AMC) 0.000142 ± 1.4e-05 M
Middle East respiratory syndrome-related coronavirus: enzyme, 1a (K9N638), rep (K9N7C7), orf1ab (K4LC41). Source: Identification and design of novel small molecule inhibitors against MERS-CoV papain-like protease via high-throughput screening and molecular modeling. Version 2 (PMID 30940566).
  - H2O + Z-Arg-Leu-Arg-Gly-Gly-AMC => 7-Amino-4-methylcoumarin + Z-Arg-Leu-Arg-Gly-Gly; inhibited by Pranlukast
  - Z-Arg-Leu-Arg-Gly-Gly-AMC + H2O => Z-Arg-Leu-Arg-Gly-Gly + 7-Amino-4-methylcoumarin; inhibited by 4-Nitrocatechol
  - Z-Arg-Leu-Arg-Gly-Gly-AMC + H2O => 7-Amino-4-methylcoumarin + Z-Arg-Leu-Arg-Gly-Gly; inhibited by 1-(4-Aminophenyl)sulfonyl-4,6-dimethylpyrimidin-2-one, 5-Nitro-2-pyridinamine
  - H2O + Z-Arg-Leu-Arg-Gly-Gly-AMC => 7-Amino-4-methylcoumarin + Z-Arg-Leu-Arg-Gly-Gly; inhibited by 1-(4-Aminophenyl)sulfonyl-4,6-dimethylpyrimidin-2-one, 3,4-Dihydroxybenzaldehyde
Middle East respiratory syndrome-related coronavirus: enzyme, rep (K9N7C7), orf1ab (K4LC41), 1a (K9N638). Source: Identification and design of novel small molecule inhibitors against MERS-CoV papain-like protease via high-throughput screening and molecular modeling. Version 2 (PMID 30940566).
  - Z-Arg-Leu-Arg-Gly-Gly-AMC + H2O => 7-Amino-4-methylcoumarin + Z-Arg-Leu-Arg-Gly-Gly; inhibited by 3,4-Dihydroxybenzaldehyde
  - Z-Arg-Leu-Arg-Gly-Gly-AMC + H2O => 7-Amino-4-methylcoumarin + Z-Arg-Leu-Arg-Gly-Gly; inhibited by 1-(4-Nitrophenyl)piperazine
  - Z-Arg-Leu-Arg-Gly-Gly-AMC + H2O => Z-Arg-Leu-Arg-Gly-Gly + 7-Amino-4-methylcoumarin; inhibited by 1-(4-Aminophenyl)sulfonyl-4,6-dimethylpyrimidin-2-one, 4-Chloro-7-nitrobenzofurazan
  - Z-Arg-Leu-Arg-Gly-Gly-AMC + H2O => 7-Amino-4-methylcoumarin + Z-Arg-Leu-Arg-Gly-Gly; inhibited by 1-(4-Aminophenyl)sulfonyl-4,6-dimethylpyrimidin-2-one, 1-(4-Nitrophenyl)piperazine
Middle East respiratory syndrome-related coronavirus: enzyme, rep (K9N7C7), 1a (K9N638). Source: X-ray Structure and Enzymatic Activity Profile of a Core Papain-like Protease of MERS Coronavirus with utility for structure-based drug design (PMID 28079137).
  - Z-Arg-Leu-Arg-Gly-Gly-AMC + H2O => Z-Arg-Leu-Arg-Gly-Gly + 7-Amino-4-methylcoumarin
  - Z-Arg-Leu-Arg-Gly-Gly-AMC + H2O => Z-Arg-Leu-Arg-Gly-Gly + 7-Amino-4-methylcoumarin; inhibited by 8-Trifluoromethyladenine
  - Z-Arg-Leu-Arg-Gly-Gly-AMC + H2O => 7-Amino-4-methylcoumarin + Z-Arg-Leu-Arg-Gly-Gly; inhibited by 8-Trifluoromethyladenine; rate law Inhibition; recombinant; pH 7.5, 25 °C; IC50(8-Trifluoromethyladenine) 8.76e-05 ± 2.49e-05 M, concentration(unknown compound) 4e-07 M, Hill coefficient(8-Trifluoromethyladenine) 1.3 ± 0.2, concentration(Z-Arg-Leu-Arg-Gly-Gly-AMC) 7.5e-05 M, concentration(8-Trifluoromethyladenine) 0 to 0.0002 M
Murine hepatitis virus: enzyme, 1a (P0C6V0), rep (P0C6X9). Source: X-ray Structure and Enzymatic Activity Profile of a Core Papain-like Protease of MERS Coronavirus with utility for structure-based drug design (PMID 28079137).
  - H2O + Z-Arg-Leu-Arg-Gly-Gly-AMC => 7-Amino-4-methylcoumarin + Z-Arg-Leu-Arg-Gly-Gly; inhibited by 8-Trifluoromethyladenine; rate law Inhibition; pH 7.5, 25 °C; IC50(8-Trifluoromethyladenine) 1.8e-05 ± 9e-07 M, Hill coefficient(8-Trifluoromethyladenine) 1.6 ± 0.1, concentration(8-Trifluoromethyladenine) 0 to 0.0001 M, concentration(unknown compound) 3e-06 M, concentration(Z-Arg-Leu-Arg-Gly-Gly-AMC) 5e-05 M
  - H2O + Z-Arg-Leu-Arg-Gly-Gly-AMC => Z-Arg-Leu-Arg-Gly-Gly + 7-Amino-4-methylcoumarin; inhibited by 8-Trifluoromethyladenine
SARS coronavirus: enzyme, 1a (P0C6U8), rep (P0C6X7).
  - Z-Arg-Leu-Arg-Gly-Gly-AMC + H2O => 7-Amino-4-methylcoumarin + Z-Arg-Leu-Arg-Gly-Gly; inhibited by Asunaprevir
SARS coronavirus: enzyme, 1a (P0C6U8), rep (P0C6X7). Source: Geranylated flavonoids displaying SARS-CoV papain-like protease inhibition from the fruits of Paulownia tomentosa (PMID 23623680).
  - H2O + Z-Arg-Leu-Arg-Gly-Gly-AMC => Z-Arg-Leu-Arg-Gly-Gly + 7-Amino-4-methylcoumarin; inhibited by Tomentin A; rate law Mixed inhibition; recombinant; pH 8; concentration(Tomentin A) 0 to 0.0002 M, IC50(Tomentin A) 6.2e-06 ± 4e-08 M, concentration(unknown compound) 5.2e-08 M, Ki(Tomentin A) 4.8e-06 M, concentration(Z-Arg-Leu-Arg-Gly-Gly-AMC) 5.2e-05 M
  - Z-Arg-Leu-Arg-Gly-Gly-AMC + H2O => Z-Arg-Leu-Arg-Gly-Gly + 7-Amino-4-methylcoumarin; inhibited by Tomentin C; rate law Mixed inhibition; recombinant; pH 8; IC50(Tomentin C) 1.16e-05 ± 1.3e-07 M, concentration(unknown compound) 5.2e-08 M, concentration(Z-Arg-Leu-Arg-Gly-Gly-AMC) 5.2e-05 M, concentration(Tomentin C) 0 to 0.0002 M, Ki(Tomentin C) 5e-06 M
  - H2O + Z-Arg-Leu-Arg-Gly-Gly-AMC => 7-Amino-4-methylcoumarin + Z-Arg-Leu-Arg-Gly-Gly; inhibited by Tomentin D; rate law Mixed inhibition; recombinant; pH 8; Ki(Tomentin D) 1.3e-05 M, concentration(unknown compound) 5.2e-08 M, concentration(Tomentin D) 0 to 0.0002 M, concentration(Z-Arg-Leu-Arg-Gly-Gly-AMC) 5.2e-05 M, IC50(Tomentin D) 1.25e-05 ± 2.2e-07 M
  - Z-Arg-Leu-Arg-Gly-Gly-AMC + H2O => 7-Amino-4-methylcoumarin + Z-Arg-Leu-Arg-Gly-Gly; inhibited by Tomentin E; rate law Mixed inhibition; recombinant; pH 8; concentration(Z-Arg-Leu-Arg-Gly-Gly-AMC) 5.2e-05 M, Ki(Tomentin E) 3.7e-06 M, concentration(unknown compound) 5.2e-08 M, IC50(Tomentin E) 5e-06 ± 6e-08 M, concentration(Tomentin E) 0 to 0.0002 M
SARS coronavirus: enzyme, 1a (P0C6U8), rep (P0C6X7). Source: Inhibitor recognition specificity of MERS-CoV papain-like protease may differ from that of SARS-CoV. Version 3 (PMID 25746232).
  - Z-Arg-Leu-Arg-Gly-Gly-AMC + H2O => 7-Amino-4-methylcoumarin + Z-Arg-Leu-Arg-Gly-Gly; recombinant; pH 7.5; concentration(unknown compound) 2e-08 M, kcat/Km(Z-Arg-Leu-Arg-Gly-Gly-AMC) 8.2e+05 M^-1 s^-1, kcat 62.4 s^-1, concentration(Z-Arg-Leu-Arg-Gly-Gly-AMC) 5e-05 M, Km(Z-Arg-Leu-Arg-Gly-Gly-AMC) 7.59e-05 ± 5.9e-06 M
  - H2O + Z-Arg-Leu-Arg-Gly-Gly-AMC => 7-Amino-4-methylcoumarin + Z-Arg-Leu-Arg-Gly-Gly; inhibited by 5-Amino-2-methyl-N-[(1R)-1-(1-naphthyl)ethyl]benzamide, 8-Trifluoromethyladenine
  - H2O + Z-Arg-Leu-Arg-Gly-Gly-AMC => Z-Arg-Leu-Arg-Gly-Gly + 7-Amino-4-methylcoumarin; inhibited by 5-Amino-2-methyl-N-[(1R)-1-(1-naphthyl)ethyl]benzamide
  - Z-Arg-Leu-Arg-Gly-Gly-AMC + H2O => 7-Amino-4-methylcoumarin + Z-Arg-Leu-Arg-Gly-Gly; inhibited by 2-Methyl-5-[(methylamino)methyl]-N-[(1R)-1-(1-naphthyl)ethyl]benzamide
  - H2O + Z-Arg-Leu-Arg-Gly-Gly-AMC => 7-Amino-4-methylcoumarin + Z-Arg-Leu-Arg-Gly-Gly; inhibited by 8-Trifluoromethyladenine, N-(1,3-Benzodioxol-5-ylmethyl)-1-[(1R)-1-naphthalen-1-ylethyl]piperidine-4-carboxamide
  - Z-Arg-Leu-Arg-Gly-Gly-AMC + H2O => Z-Arg-Leu-Arg-Gly-Gly + 7-Amino-4-methylcoumarin; inhibited by 8-Trifluoromethyladenine, N-(1,3-Benzodioxol-5-ylmethyl)-1-[(1S)-1-naphthalen-1-ylethyl]piperidine-4-carboxamide
  - H2O + Z-Arg-Leu-Arg-Gly-Gly-AMC => Z-Arg-Leu-Arg-Gly-Gly + 7-Amino-4-methylcoumarin; inhibited by N-(1,3-Benzodioxol-5-ylmethyl)-1-[(1S)-1-naphthalen-1-ylethyl]piperidine-4-carboxamide
SARS coronavirus: enzyme, 1a (P0C6U8), rep (P0C6X7). Source: X-ray Structure and Enzymatic Activity Profile of a Core Papain-like Protease of MERS Coronavirus with utility for structure-based drug design (PMID 28079137).
  - H2O + Z-Arg-Leu-Arg-Gly-Gly-AMC => Z-Arg-Leu-Arg-Gly-Gly + 7-Amino-4-methylcoumarin; inhibited by 8-Trifluoromethyladenine; rate law Inhibition; recombinant; pH 7.5, 25 °C; concentration(Z-Arg-Leu-Arg-Gly-Gly-AMC) 5e-05 M, IC50(8-Trifluoromethyladenine) 4.9e-06 ± 4e-07 M, concentration(unknown compound) 2e-08 M, Hill coefficient(8-Trifluoromethyladenine) 1.6 ± 0.2, concentration(8-Trifluoromethyladenine) 0 to 0.0001 M
SARS coronavirus: enzyme, rep (P0C6X7), 1a (P0C6U8). Source: Geranylated flavonoids displaying SARS-CoV papain-like protease inhibition from the fruits of Paulownia tomentosa (PMID 23623680).
  - Z-Arg-Leu-Arg-Gly-Gly-AMC + H2O => 7-Amino-4-methylcoumarin + Z-Arg-Leu-Arg-Gly-Gly; inhibited by Tomentin B; rate law Mixed inhibition; recombinant; pH 8; Ki(Tomentin B) 3.5e-06 M, concentration(unknown compound) 5.2e-08 M, concentration(Z-Arg-Leu-Arg-Gly-Gly-AMC) 5.2e-05 M, concentration(Tomentin B) 0 to 0.0002 M, IC50(Tomentin B) 6.1e-06 ± 2e-08 M
  - Z-Arg-Leu-Arg-Gly-Gly-AMC + H2O => Z-Arg-Leu-Arg-Gly-Gly + 7-Amino-4-methylcoumarin; inhibited by 3'-O-Methyldiplacol; rate law Mixed inhibition; recombinant; pH 8; Ki(3'-O-Methyldiplacol) 6.6e-06 M, IC50(3'-O-Methyldiplacol) 9.5e-06 ± 1e-07 M, concentration(Z-Arg-Leu-Arg-Gly-Gly-AMC) 5.2e-05 M, concentration(unknown compound) 5.2e-08 M, concentration(3'-O-Methyldiplacol) 0 to 0.0002 M
  - Z-Arg-Leu-Arg-Gly-Gly-AMC + H2O => 7-Amino-4-methylcoumarin + Z-Arg-Leu-Arg-Gly-Gly; inhibited by 4'-O-Methyldiplacol; rate law Mixed inhibition; recombinant; pH 8; concentration(Z-Arg-Leu-Arg-Gly-Gly-AMC) 5.2e-05 M, Ki(4'-O-Methyldiplacol) 6.3e-06 M, concentration(unknown compound) 5.2e-08 M, concentration(4'-O-Methyldiplacol) 0 to 0.0002 M, IC50(4'-O-Methyldiplacol) 9.2e-06 ± 1.3e-07 M
  - Z-Arg-Leu-Arg-Gly-Gly-AMC + H2O => 7-Amino-4-methylcoumarin + Z-Arg-Leu-Arg-Gly-Gly; inhibited by 3'-O-Methyldiplacone; rate law Mixed inhibition; recombinant; pH 8; concentration(3'-O-Methyldiplacone) 0 to 0.0002 M, IC50(3'-O-Methyldiplacone) 1.32e-05 ± 1.4e-07 M, concentration(Z-Arg-Leu-Arg-Gly-Gly-AMC) 5.2e-05 M, concentration(unknown compound) 5.2e-08 M, Ki(3'-O-Methyldiplacone) 7.1e-06 M
  - H2O + Z-Arg-Leu-Arg-Gly-Gly-AMC => 7-Amino-4-methylcoumarin + Z-Arg-Leu-Arg-Gly-Gly; inhibited by 4'-O-Methyldiplacone; rate law Mixed inhibition; recombinant; pH 8; Ki(4'-O-Methyldiplacone) 6.9e-06 M, concentration(unknown compound) 5.2e-08 M, concentration(Z-Arg-Leu-Arg-Gly-Gly-AMC) 5.2e-05 M, concentration(4'-O-Methyldiplacone) 0 to 0.0002 M, IC50(4'-O-Methyldiplacone) 1.27e-05 ± 1.9e-07 M
  - H2O + Z-Arg-Leu-Arg-Gly-Gly-AMC => Z-Arg-Leu-Arg-Gly-Gly + 7-Amino-4-methylcoumarin; inhibited by Mimulone; rate law Mixed inhibition; recombinant; pH 8; IC50(Mimulone) 1.44e-05 ± 2.7e-07 M, concentration(Mimulone) 0 to 0.0002 M, Ki(Mimulone) 7.8e-06 M, concentration(Z-Arg-Leu-Arg-Gly-Gly-AMC) 5.2e-05 M, concentration(unknown compound) 5.2e-08 M
  - Z-Arg-Leu-Arg-Gly-Gly-AMC + H2O => 7-Amino-4-methylcoumarin + Z-Arg-Leu-Arg-Gly-Gly; inhibited by Diplacone; rate law Mixed inhibition; recombinant; pH 8; Ki(Diplacone) 5.1e-06 M, concentration(Z-Arg-Leu-Arg-Gly-Gly-AMC) 5.2e-05 M, concentration(Diplacone) 0 to 0.0002 M, concentration(unknown compound) 5.2e-08 M, IC50(Diplacone) 1.04e-05 ± 1.6e-07 M
  - H2O + Z-Arg-Leu-Arg-Gly-Gly-AMC => Z-Arg-Leu-Arg-Gly-Gly + 7-Amino-4-methylcoumarin; inhibited by 6-Geranyl-4',5,7-trihydroxy-3',5'-dimethoxyflavanone; rate law Mixed inhibition; recombinant; pH 8; Ki(6-Geranyl-4',5,7-trihydroxy-3',5'-dimethoxyflavanone) 8.4e-06 M, concentration(Z-Arg-Leu-Arg-Gly-Gly-AMC) 5.2e-05 M, concentration(6-Geranyl-4',5,7-trihydroxy-3',5'-dimethoxyflavanone) 0 to 0.0002 M, concentration(unknown compound) 5.2e-08 M, IC50(6-Geranyl-4',5,7-trihydroxy-3',5'-dimethoxyflavanone) 1.39e-05 ± 1.8e-07 M
  - Z-Arg-Leu-Arg-Gly-Gly-AMC + H2O => Z-Arg-Leu-Arg-Gly-Gly + 7-Amino-4-methylcoumarin; rate law Michaelis-Menten; recombinant; pH 8; concentration(Z-Arg-Leu-Arg-Gly-Gly-AMC) 1e-06 to 0.000104 M, concentration(unknown compound) 5.2e-08 M, Km(Z-Arg-Leu-Arg-Gly-Gly-AMC) 5.2e-05 ± 9e-07 M
SARS coronavirus: enzyme, rep (P0C6X7), 1a (P0C6U8). Source: Inhibitor recognition specificity of MERS-CoV papain-like protease may differ from that of SARS-CoV. Version 3 (PMID 25746232).
  - Z-Arg-Leu-Arg-Gly-Gly-AMC + H2O => 7-Amino-4-methylcoumarin + Z-Arg-Leu-Arg-Gly-Gly; inhibited by 8-Trifluoromethyladenine; rate law Mixed inhibition; recombinant; pH 7.5; concentration(Z-Arg-Leu-Arg-Gly-Gly-AMC) 0 to 0.0003 M, concentration(unknown compound) 2e-08 M, Ki(8-Trifluoromethyladenine) 1.15e-05 M, concentration(8-Trifluoromethyladenine) 0 to 0.0003 M
  - H2O + Z-Arg-Leu-Arg-Gly-Gly-AMC => Z-Arg-Leu-Arg-Gly-Gly + 7-Amino-4-methylcoumarin; inhibited by 8-Trifluoromethyladenine
  - H2O + Z-Arg-Leu-Arg-Gly-Gly-AMC => Z-Arg-Leu-Arg-Gly-Gly + 7-Amino-4-methylcoumarin; inhibited by 2-Methyl-5-[(methylamino)methyl]-N-[(1R)-1-(1-naphthyl)ethyl]benzamide, 8-Trifluoromethyladenine
  - H2O + Z-Arg-Leu-Arg-Gly-Gly-AMC => Z-Arg-Leu-Arg-Gly-Gly + 7-Amino-4-methylcoumarin; inhibited by N-(1,3-Benzodioxol-5-ylmethyl)-1-[(1R)-1-naphthalen-1-ylethyl]piperidine-4-carboxamide
  - H2O + Z-Arg-Leu-Arg-Gly-Gly-AMC => Z-Arg-Leu-Arg-Gly-Gly + 7-Amino-4-methylcoumarin; inhibited by 3-Chloro-N-[5-(7-ethoxy-1-benzofuran-2-yl)-1,3,4-oxadiazol-2-yl]-1-benzothiophene-2-carboxamide
SARS-CoV-2: enzyme, rep (P0DTD1), P0DTC1.
  - H2O + Z-Arg-Leu-Arg-Gly-Gly-AMC => Z-Arg-Leu-Arg-Gly-Gly + 7-Amino-4-methylcoumarin; inhibited by Asunaprevir
Also curated for: Feline infectious peritonitis virus EC 3.4.22.n14; Human coronavirus NL63 EC 3.4.22.n14; Middle East respiratory syndrome-related coronavirus EC 3.4.22.n14; Middle East respiratory syndrome-related coronavirus EC 3.4.22.n14 (PMID 25746232); Middle East respiratory syndrome-related coronavirus EC 3.4.22.n14 (PMID 28079137); Middle East respiratory syndrome-related coronavirus EC 3.4.22.n14 (PMID 30940566); Murine hepatitis virus EC 3.4.22.n14; Murine hepatitis virus EC 3.4.22.n14 (PMID 28079137); Porcine epidemic diarrhea virus EC 3.4.22.n14; SARS coronavirus EC 3.4.22.n14; SARS coronavirus EC 3.4.22.n14 (PMID 23623680); SARS coronavirus EC 3.4.22.n14 (PMID 25746232); SARS coronavirus EC 3.4.22.n14 (PMID 28079137); SARS-CoV-2 EC 3.4.22.n14